Dynamic differentially expressed (DE) genes were involved in T and B cell development as well as innate and adaptive immune response
Avian pathogenic Escherichia coli (APEC) infection alters bone marrow transcriptome in chickens. Hongyan Sun, et al. BMC Genomics. 2015;16(1):690. PMC4570614, F7

Dynamic differentially expressed (DE) genes were involved in T and B cell development as well as innate and adaptive immune response. Aa, Ab, and Ac were innate immune response including toll-like receptor signaling pathway, NOD-like receptor signaling pathway, phagosome and lysosome pathway. B indicates the process of B and T lymphocytes lymphopoiesis and the regulation genes in each step. C represents adaptive immune response under APEC infection. Genes in blue color were down-regulated while genes in red color were up-regulated. The pink color indicates significantly changed pathways that were not discussed here. The lowercase a, b, c, d indicate different contrasts: a, day 5 susceptible birds vs. day 5 non-challenged birds; b, day 5 susceptible birds vs. day 5 resistant birds; c, day 5 susceptible birds vs. day 1 susceptible birds; d: day 1 susceptible birds vs. day 1 non-challenged birds. LBP, lipopolysaccharide binding protein; LPS, lipopolysaccharide; PGN, peptidoglycan; N, number

Candidate Homo sapiens genes, from OCR of the figure and alias matching: LBP, MYD88, FADD, CASP1, FOS, IL2, BLNK, IL6, APC, IL10, IL13, CDA, CD4, IFNG, TH, IL12RB1
